DNAAF10 (WD repeat domain 92)
Signalling relations curated in SPIKE. Organism: Homo sapiens.

- Interacts with: RPAP3 (IP) [PMID 18538670]